Kinase: MAPK3 (mitogen-activated protein kinase 3)
Species: Bos taurus
Database: PhosphoSitePlus kinase-substrate dataset
Notation: residue and position, then seven residues on each side, with modifiable residues in lower case

Substrates (4):
- CALD1 (caldesmon 1): S531 QSVDKVTsPTKV___ (in vivo, human kinase)
- GRK2 (G protein-coupled receptor kinase 2): S670 KMKNKPRsPVVELSK (in vitro, human kinase)
- PDE6G (phosphodiesterase 6G): T22 RVMGGPVtPRKGPPK in PDE6_gamma (in vitro, human kinase)
- SMAD2 (SMAD family member 2): S245 NQSMDTGsPAELsPT (in vivo, human kinase); S255 ELsPTTLsPVNHSLD (in vivo, human kinase)
